(Gal)2 (GalNAc)1 (GlcNAc)1 (S)2
KEGG glycan G01985

## Properties
  Mass: 908.8
  Composition: (Gal)2 (GalNAc)1 (GlcNAc)1 (S)2
